Drug group: Sodium propionate
KEGG drug group DG01126

[Members]
* D08440  Sodium propionate
* D05872  Sodium propionate (NF)

[Comment]
* ATC code: S01AX10
